Lactic Acid
Oncorhynchus mykiss, Comparative Toxicogenomics Database, MeSH D019344

Effects on cell and tissue processes:
- [bisphenol A results in decreased multicellular organismal response to stress] which results in increased abundance of Lactic Acid, in Plasma (PMID 29906393)
